Fatty acid metabolism regulator protein (fadR, b1187, UniProt P0A8V6)

Organism: Escherichia coli K-12 MG1655
General function: transcription, DNA-templated
Specific function: Multifunctional regulator of fatty acid metabolism. Represses transcription of at least eight genes required for fatty acid transport and beta-oxidation including fadA, fadB, fadD, fadL and fadE. Activates transcription of at least three genes required for unsaturated fatty acid biosynthesis: fabA, fabB and iclR, the gene encoding the transcriptional regulator of the aceBAK operon encoding the glyoxylate shunt enzymes. Binding of FadR is specifically inhibited by long chain fatty acyl-CoA compounds.

Gene Ontology
Function: cytoplasm; DNA binding; fatty acid oxidation; fatty-acyl-CoA binding; negative regulation of transcription, DNA-templated; positive regulation of fatty acid biosynthetic process; positive regulation of transcription, DNA-templated; regulation of fatty acid metabolic process; sequence-specific DNA binding transcription factor activity; transcription, DNA-templated